HTT-AS (Homo sapiens): relations recorded in Comparative Toxicogenomics Database

HTT-AS is affected by bisphenol F [PMID 33476716].